2-Polyprenyl-6-methoxyphenol + Oxygen <=> 2-Polyprenyl-6-methoxy-1,4-benzoquinone + H2O
KEGG reaction R08773

Equation:
2-Polyprenyl-6-methoxyphenol + Oxygen <=> 2-Polyprenyl-6-methoxy-1,4-benzoquinone + H2O

Substrate-product pairs:
- 2-Polyprenyl-6-methoxyphenol / 2-Polyprenyl-6-methoxy-1,4-benzoquinone (RC02670)

Pathways:
- Ubiquinone and other terpenoid-quinone biosynthesis (map00130)
- Metabolic pathways (map01100)
- Biosynthesis of secondary metabolites (map01110)

Modules:
- Ubiquinone biosynthesis, prokaryotes, chorismate => ubiquinone (M00117)
- Ubiquinone biosynthesis, eukaryotes, 4-hydroxybenzoate => ubiquinone (M00128)

Enzymes:
- (EC 1.14.13.-)

Orthologs:
- 2-octaprenyl-6-methoxyphenol hydroxylase (ubiH, K03185): E. coli ubiH
- 4-hydroxy-3-polyprenylbenzoate 5-hydroxylase / 2-methoxy-6-polyprenylphenol 4-hydroxylase (COQ6, K06126): human COQ6; budding yeast COQ6; Arabidopsis AT3G24200

Comment:
- general reaction (see R04982 R04989)
